A drug

Properties
* Formula: C29H36N6O6S
* Exact mass: 596.2417
* Mol weight: 596.70

Efficacy
* Diagnostic (gastric secretory)

The drug described above: Tetragastrin (JAN)
KEGG drug D01456

Cross-references
* CAS: 1947-37-1
* PubChem: 7848519
* ChEBI: 137728 180551
* LigandBox: D01456
* J-GLOBAL: J128.630G
